AVA-NP-695 Selectively Inhibits ENPP1 to Activate STING Pathway and Abrogate Tumor Metastasis in 4T1 Breast Cancer Syngeneic Mouse Model
AVA-NP-695 Selectively Inhibits ENPP1 to Activate STING Pathway and Abrogate Tumor Metastasis in 4T1 Breast Cancer Syngeneic Mouse Model. Avijit Goswami, et al. Molecules. 2022 Oct;27(19):6721. PMC9573294, F7

Schematic representation of the study. Apart from immune cell activation, ENPP1 inhibition increases cGAMP levels, thereby negatively regulating the epithelial–mesenchymal transition crucial for metastasis. Hence, ENPP1 inhibition reflects negatively on tumor growth not only by activating immune cells but also by reducing metastasis. *** p < 0.001.
